Curated chemical-gene interactions, Comparative Toxicogenomics Database
Organism: Rattus norvegicus

Effects on cell and tissue processes:
- the compound affects excitatory postsynaptic potential, in Hippocampus (PMID 2539171)
- the compound results in decreased gluconeogenesis, in Liver (PMID 4344008)

Compound: Methoxyflurane (MeSH D008733)
